Reaction: 1,2-Diacyl-sn-glycerol(20:5(5Z,8Z,11Z,14Z,17Z)/20:5(5Z,8Z,11Z,14Z,17Z)) + Phosphatidylcholine(18:0/20:5(5Z,8Z,11Z,14Z,17Z)) = 1-18:0-2-lysophosphatidylcholine + Triacylglycerol (20:5(5Z,8Z,11Z,14Z,17Z)/20:5(5Z,8Z,11Z,14Z,17Z)/20:5(5Z,8Z,11Z,14Z,17Z))
Not balanced or not checked.
Compounds:
- 1,2-Diacyl-sn-glycerol(20:5(5Z,8Z,11Z,14Z,17Z)/20:5(5Z,8Z,11Z,14Z,17Z)) (MNXM1091561; biggM:12dgr205n3)
- Phosphatidylcholine(18:0/20:5(5Z,8Z,11Z,14Z,17Z)) (MNXM1093759; biggM:pc180205n3)
- 1-18:0-2-lysophosphatidylcholine (MNXM1091651; biggM:1agpc180)
- Triacylglycerol (20:5(5Z,8Z,11Z,14Z,17Z)/20:5(5Z,8Z,11Z,14Z,17Z)/20:5(5Z,8Z,11Z,14Z,17Z)) (MNXM1094232; biggM:tag205n3205n3205n3)

The same reaction in each source database:
- BiGG: 1-18:0-2-lysophosphatidylcholine + Triacylglycerol (20:5(5Z,8Z,11Z,14Z,17Z)/20:5(5Z,8Z,11Z,14Z,17Z)/20:5(5Z,8Z,11Z,14Z,17Z)) = 1,2-Diacyl-sn-glycerol(20:5(5Z,8Z,11Z,14Z,17Z)/20:5(5Z,8Z,11Z,14Z,17Z)) + Phosphatidylcholine(18:0/20:5(5Z,8Z,11Z,14Z,17Z))

Names: Phospholipid: diacylglycerol acyltransferase (20:5(5Z,8Z,11Z,14Z,17Z)/20:5(5Z,8Z,11Z,14Z,17Z)/20:5(5Z,8Z,11Z,14Z,17Z))

Source identifiers: BiGG PLDAGAT_EPA_EPA_EPA_PC_4_c
MetaNetX MNXR161119
